TauR regulon
Variovorax paradoxus S110, RegPrecise 3

Biological process: Taurine utilization
Effector: Taurine
Regulator family: GntR/MocR
Regulator locus tag: Vapar_3848
Regulog: TauR - Comamonadaceae
Regulator type: Transcription factor
Size: 5 genes in 2 operons
Method: comparative genomics reconstruction; positions are relative to the first gene's start codon

Regulated operons:
- tauX-tauY. Site: CTGGCTCGGT-(13)-CTGGCCCTAT at -85 (score 7.1). Genes: tauX (Vapar_3849): Putative small subunit of taurine dehydrogenase; tauY (Vapar_3850): Taurine dehydrogenase, large subunit.
- tauA-tauB-tauC. Site: CTGGCTCCAT-(13)-CTGGTACTTC at -90 (score 6.8). Genes: tauA (Vapar_3846): Taurine ABC transporter, taurine-binding periplasmic protein TauA; tauB (Vapar_3845): Taurine ABC transporter, ATP-binding protein TauB; tauC (Vapar_3844): Taurine ABC transporter, permease protein TauC.
